Enzyme: CAMK2D (calcium/calmodulin dependent protein kinase II delta)
Species: Homo sapiens
Database: iPTMnet

Substrates (phosphorylation sites) (18):
- SSH1 (slingshot protein phosphatase 1): S937 (neXtProt); S978 (neXtProt); PMID 22270398
- HSF1 (heat shock transcription factor 1): S230 (neXtProt); PMID 19910575
- KCNJ11 (potassium inwardly rectifying channel subfamily J member 11): T224 (SIGNOR); PMID 23223335
- TTN (titin): S12022 (neXtProt); S4062 (neXtProt); PMID 23283722
- CAMK2D (calcium/calmodulin dependent protein kinase II delta): S315 (HPRD); S319 (HPRD); S333 (HPRD); S334 (HPRD); T331 (HPRD); T337 (HPRD); T287 (neXtProt); T287 (UniProt); PMID 17192257, 18691976, 20068231, 20166139, 19413330, 18452278, 19671701, 16690701
- CREM (cAMP responsive element modulator): S87 (HPRD); PMID 8404858
- CEACAM1 (CEA cell adhesion molecule 1): T457 (SIGNOR); PMID 24302721
- ITPR2 (inositol 1,4,5-trisphosphate receptor type 2): S150 (neXtProt); PMID 23019322
- TPD52 (tumor protein D52): S176 (neXtProt); S176 (SIGNOR); PMID 18832449, 20032513, 20946871
- SCN5A (sodium voltage-gated channel alpha subunit 5): S516 (neXtProt); T594 (neXtProt); S516 (SIGNOR); T594 (SIGNOR); PMID 22514276
- HDAC5 (histone deacetylase 5): S498 (neXtProt); PMID 21998325, 22360269
- CREB1 (cAMP responsive element binding protein 1): S142 (neXtProt); PMID 22554507
- VIM (vimentin): S83 (HPRD); PMID 10852918, 15345747, 18669648, 20068231, 20166139
- RYR2 (ryanodine receptor 2): S2814 (neXtProt); PMID 14556649, 17234969, 20479242
- HDAC4 (histone deacetylase 4): S210 (neXtProt); S632 (neXtProt); S210 (SIGNOR); PMID 17179159, 22360269
- H3-4 (H3.4 histone, cluster member): S11 (neXtProt); PMID 23804765
- PLN (phospholamban): T17 (neXtProt); PMID 17234969, 19608982, 19671701, 21998325
- CACNB2 (calcium voltage-gated channel auxiliary subunit beta 2): T554 (SIGNOR); PMID 20194790
